Mezlocillin
KEGG drug group DG00525

[Class]
  Antibacterial
  DG01710  beta-Lactam antibiotic
  DG01713  Penicillin skeleton group
  DG01480  Penicillin
  DG01780  Extended spectrum penicillin

[Members]
  D05021  Mezlocillin (USAN/INN)
  D02221  Mezlocillin sodium (JAN)
  D05022  Mezlocillin sodium (USP)

[Comment]
  ATC code: J01CA10
